C1y-C8y:*-*:C1a+C5x+C5x-C1a+C8x+C8y; C5x-C8x:O5x-*:C1y+N1x-C8y+N4x
KEGG reaction class RC02306 (atom-type changes at the reaction centre, the different atoms and the matched atoms)

Substrate-product pairs:
- Thymine / 5-Methylbarbiturate

Reactions:
- Thymine + Acceptor + H2O <=> 5-Methylbarbiturate + Reduced acceptor (R01413)

Pathways:
- Pyrimidine metabolism (rn00240)
- Metabolic pathways (rn01100)
